PA2100 - Pseudomonadaceae
Pseudomonadaceae, RegPrecise 3

Biological process: Multidrug efflux
Regulator family: GntR/MocR
Regulator type: Transcription factor
Genomes: Pseudomonas aeruginosa PAO1 (2 genes); Pseudomonas fluorescens Pf-5 (1 genes)
Most common sites: ATTGAATC-(1)-GTGTCAAT-(6)-TTTGACCG, ATTGACAC-(1)-GTGTCAAT-(6)-TTTGACAG

Regulated gene orthologs, most conserved first:
- COG697 (RhaT) (Permease of the drug/metabolite transporter (DMT) superfamily): 2 of 2 genomes (PA2101, PFL_1866)
- COG1310 (Predicted metal-dependent protease of the PAD1/JAB1 superfamily): 1 of 2 genomes (PA2102)
